MNXR187154: reaction in the MetaNetX namespace

Reaction: Amylopectin = Alpha-Amyloses
Not balanced or not checked.
Compounds:
- Amylopectin (MNXM733405; sabiorkM:5041), C30H52O26, charge 0, SMILES OC[C@H]1O[C@H](O[C@H]2[C@H](O)[C@@H](O)[C@@H](OC[C@H]3O[C@H](O[C@H]4[C@H](O)[C@@H](O)[C@@H](O)O[C@@H]4CO)[C@H](O)[C@@H](O)[C@@H]3O[C@H]3O[C@H](CO)[C@@H](O)[C@H](O)[C@H]3O)O[C@@H]2CO)[C@H](O)[C@@H](O)[C@@H]1O
- Alpha-Amyloses (MNXM744293; seedM:cpd36779), C16H28O10*2, charge 0, SMILES [*]CC1C(CO)OC(COCC2C(CO)OC(CO[*])C(O)C2O)C(O)C1O

The same reaction in each source database:
- ModelSEED rxn46914: Alpha-Amyloses = Amylopectin
